Pathway: isopentenyl diphosphate biosynthesis via DXP pathway
Organism: Haemophilus influenzae (strain PittGG)

Class: Isoprenoid biosynthesis

Sub-pathway: isopentenyl diphosphate from 1-deoxy-D-xylulose 5-phosphate
Step 1 of 6: 1-deoxy-D-xylulose 5-phosphate reductoisomerase, gene dxr (CGSHiGG_07530), UniProt A5UHV9, EC 1.1.1.267
  1-deoxy-D-xylulose 5-phosphate + NADPH + H(+) => 2-C-methyl-D-erythritol 4-phosphate + NADP(+) [RHEA:13717]
  Cofactors: Mg(2+), Mn(2+)
  Function: Catalyzes the NADPH-dependent rearrangement and reduction of 1-deoxy-D-xylulose-5-phosphate (DXP) to 2-C-methyl-D-erythritol 4-phosphate (MEP).
  Evidence for the pathway: by sequence model
Step 2 of 6: 2-C-methyl-D-erythritol 4-phosphate cytidylyltransferase, gene ispD (CGSHiGG_06635), UniProt A5UHG1, EC 2.7.7.60
  2-C-methyl-D-erythritol 4-phosphate + CTP + H(+) = 4-CDP-2-C-methyl-D-erythritol + diphosphate [RHEA:13429]
  Function: Catalyzes the formation of 4-diphosphocytidyl-2-C-methyl-D-erythritol from CTP and 2-C-methyl-D-erythritol 4-phosphate (MEP).
  Evidence for the pathway: by sequence model
Step 4 of 6: 2-C-methyl-D-erythritol 2,4-cyclodiphosphate synthase, gene ispF (CGSHiGG_06630), UniProt A5UHG0, EC 4.6.1.12
  4-CDP-2-C-methyl-D-erythritol 2-phosphate = 2-C-methyl-D-erythritol 2,4-cyclic diphosphate + CMP [RHEA:23864]
  Cofactors: a divalent metal cation
  Evidence for the pathway: by sequence model
Step 5 of 6: 4-hydroxy-3-methylbut-2-en-1-yl diphosphate synthase (flavodoxin), gene ispG (CGSHiGG_04650), UniProt A5UGH1, EC 1.17.7.3
  (2E)-4-hydroxy-3-methylbut-2-enyl diphosphate + oxidized [flavodoxin] + H2O + 2 H(+) = 2-C-methyl-D-erythritol 2,4-cyclic diphosphate + reduced [flavodoxin] [RHEA:43604]
  Cofactors: [4Fe-4S] cluster
  Function: Converts 2C-methyl-D-erythritol 2,4-cyclodiphosphate (ME-2,4cPP) into 1-hydroxy-2-methyl-2-(E)-butenyl 4-diphosphate.
  Evidence for the pathway: by sequence model
Step 6 of 6: 4-hydroxy-3-methylbut-2-enyl diphosphate reductase, gene ispH (CGSHiGG_08635), UniProt A5UID9, EC 1.17.7.4
  isopentenyl diphosphate + 2 oxidized [2Fe-2S]-[ferredoxin] + H2O = (2E)-4-hydroxy-3-methylbut-2-enyl diphosphate + 2 reduced [2Fe-2S]-[ferredoxin] + 2 H(+) [RHEA:24488]
  dimethylallyl diphosphate + 2 oxidized [2Fe-2S]-[ferredoxin] + H2O = (2E)-4-hydroxy-3-methylbut-2-enyl diphosphate + 2 reduced [2Fe-2S]-[ferredoxin] + 2 H(+) [RHEA:24825]
  Cofactors: [4Fe-4S] cluster
  Function: Catalyzes the conversion of 1-hydroxy-2-methyl-2-(E)-butenyl 4-diphosphate (HMBPP) into a mixture of isopentenyl diphosphate (IPP) and dimethylallyl diphosphate (DMAPP). Acts in the terminal step of the DOXP/MEP pathway for isoprenoid precursor biosynthesis.
  Evidence for the pathway: by sequence model
